gamma-glutamylglutamine
Homo sapiens, Comparative Toxicogenomics Database, MeSH C047442

Effects on cell and tissue processes:
- [Ribavirin affects peptide metabolic process] which results in decreased abundance of gamma-glutamylglutamine, in Lung, Cell Line, Tumor (PMID 36529159)
